Transport systems of one family in the Transporter Classification Database (Putative transport proteins).

Uncharacterized protein of 141 aas and 5 TMSs.
  Example: UP of Candidatus Wolfebacteria bacterium
  Protein: KKU36192.1 - hypothetical protein UX49_C0021G0016 - Candidatus Wolfebacteria bacterium GW2011_GWC2_46_275 - 5 TMS

Uncharacterized protein of 137 aas and 5 TMSs.
  Example: UP of Candidatus Yanofskybacteria bacterium
  Protein: PJE51572.1 - hypothetical protein COV29_00225 - Candidatus Yanofskybacteria bacterium CG10_big_fil_rev_8_21_14_0_10_36_16 - 5 TMS

Uncharacterized protein of 143 aas and 4 or 5 TMSs.
  Example: UP of Candidatus Roizmanbacteria bacterium
  Protein: PIX74388.1 - hypothetical protein COZ39_00535 - Candidatus Roizmanbacteria bacterium CG_4_10_14_3_um_filter_33_21 - 4 TMS

This is The Uncharacterized Protein from Unculturable Bacteria-8 (UPUB8) Family (TC 9.B.256).